Caption: Cytokinin, Auxin, and Mechanical Forces Provide Inputs That the Cell Responds to by Regulating a Range of Cellular Processes That Affect Growth.Auxin-induced pathways are indicated by magenta arrows, cytokinin-induced pathways are indicated by green arrows, and pathways induced by changes in the mechanical forces experienced by the cell are indicated by blue arrows. Black arrows indicate pathways that may be induced by more than one input. Note that many processes can be regulated by more than one pathway and that some pathways feedback in such a way as to change the input, for example, auxin concentration in the cell wall leads to changes in auxin transport and therefore affects auxin concentration. It is also important to note that growth of the cell, and those around it, will affect both mechanical forces and hormone gradients. Therefore, the system must not only be considered over multiple levels of organization but also as a dynamic system over time.
Paper: Systems Analysis of Shoot Apical Meristem Growth and Development: Integrating Hormonal and Mechanical Signaling. James A.H. Murray, et al. Plant Cell. 2012 Oct;24(10):3907-3919. PMC3517227, F2
Pathway figure: Systems Analysis of Shoot Apical Meristem Growth and Development: Integrating Hormonal and Mechanical Signaling
